Reaction: a cis,cis-delta17,35-C54:2-[acp] + Malonyl-acyl-carrierprotein- = a cis,cis-delta19,37-3-oxo-C56:2-[acp] + CO2 + ACP
Not balanced or not checked.

The same reaction in each source database:
- ModelSEED: Malonyl-acyl-carrierprotein- + a cis,cis-delta17,35-C54:2-[acp] = CO2 + ACP + a cis,cis-delta19,37-3-oxo-C56:2-[acp]

Names: cis,cis-delta19,37-3-oxo-C56:2-[acyl-carrier protein] synthase
EC numbers: 2.3.1.cv
Source identifiers: ModelSEED rxn40750
MetaNetX MNXR183646
